Reactions and enzymes of one metabolic pathway
-  (EC 1.5.99); cytokinin dehydrogenase (EC 1.5.99.12) [Arabidopsis thaliana CKX1, CKX2, CKX3, CKX4, CKX5, CKX6, CKX7]: N6-dimethylallyladenine + FAD + H2O + H+ = 3-methylbut-2-enal + adenine + FADH2
   note: natural substrates
   ids: MetaCyc RXN-4621; BRENDA BS371066
-  (EC 1.5.99); cytokinin dehydrogenase (EC 1.5.99.12) [Arabidopsis thaliana CKX1, CKX2, CKX3, CKX4, CKX5, CKX6, CKX7]: N6-(DELTA2-isopentenyl)adenosine + FAD + H2O = adenosine + 3-methylbut-2-enal + FADH2
   note: natural substrates
   ids: MetaCyc RXN-4641; BRENDA BS371069
-  (EC 1.5.99); cytokinin dehydrogenase (EC 1.5.99.12) [Arabidopsis thaliana CKX1, CKX2, CKX3, CKX4, CKX5, CKX6, CKX7]: zeatin + FAD + H2O = adenine + 4-hydroxy-3-methylbut-2-enal + FADH2
   note: natural substrates
   ids: MetaCyc RXN-4661; BRENDA BS413661
-  (EC 1.5.99): cis-zeatin + H2O + FAD + H+ = 3-methyl-4-cis-hydroxy-2-butenal + adenine + FADH2
   note: natural substrates
   ids: MetaCyc RXN-4662
-  (EC 1.5.99): trans-zeatin riboside + H2O + FAD + H+ = adenosine + (2E)-4-hydroxy-3-methylbut-2-enal + FADH2
   note: natural substrates
   ids: MetaCyc RXN-4681
Gene names in square brackets are Swiss-Prot proteins with that EC number.

Pathway: cytokinins degradation (MetaCyc pathway; reactions matched in BKMS-react)